protein N-glycosylation initial phase (eukaryotic)

Organisms with evidence: Saccharomyces cerevisiae
Source: MetaCyc

Identifier: MANNOSYL-CHITO-DOLICHOL-BIOSYNTHESIS
Synonyms: mannosyl-chito-dolichol biosynthesis; eukaryotic N-linked glycosylation initial steps; dolichyl-diphosphooligosaccharide biosynthesis and attachment; high-mannose N-glycan biosynthesis
Pathway class: Oligosaccharide Biosynthesis; Protein Glycosylation
Linked pathways: Glc3Man9GlcNAc2-[protein] -> protein N-glycosylation processing phase (endoplasmic reticulum, yeast); UDP-α-D-glucose -> UDP-alpha-D-glucose biosynthesis; GDP-α-D-mannose -> GDP-mannose biosynthesis; a dolichyl phosphate -> dolichol and dolichyl phosphate biosynthesis
Expected taxonomic range: Eukaryota
References: PMID 11306275, 2657387, 16100113, 9878760, 10336995, 15615718, 11278778, 15686500, 15987956, 15044395, 16100110, 21091511, 15189166, 1323123, 8472892, 6088086, 9451025, 4580884, 11580295, 9405463, 9878828, 9363431, 16878994, 18077451, 15665075, 11442630, 15685223

Summary:
N-linked glycosylation is an important process found in eukaryotes and archaea, and very rarely in bacteria. During this process certain oligosaccharides are attached to an asparagine residue in the polypeptide chain of the target protein. It has been shown that the glycosylation is essential for the proper folding of some eukaryotic proteins.

In Eukaryotes, most N-linked oligosaccharides derive from a branched 14-residue sugar (a tetradecasaccharide) precursor that contains 3 glucose, 9 mannose, and 2 N-acetylglucosamine residues, which is attached to a carrier molecule called dolichol phosphate. The structure of this precursor is common to most eukaryotes - animals, plants, most fungi, and the protist Euglena gracilis use this tetradecasaccharide precursor, although other protists are konwn to differ in the composition of the precursor [PMID 6088086, 15665075]. The pathway for the biosynthesis of the precursor is highly conserved.

While archaea use different oligosaccharides and use somewhat different dolichol carriers, the archaeal pathway is in general similar to the eukaryotic one, and there is even sequence similarity between some of the eukaryotic, bacterial and arachaeal glycosyltransferases involved in the process [PMID 9878760] (see for example protein N-glycosylation (Methanococcus voltae)).

The eukaryotic biosynthetic pathway begins with the phosphorylation of dolichol, followed by stepwise addition of sugar residues to form the product dolichyl-diphosphooligosaccharide. This pathway is of particular interest in humans, because defects in the glycosyltransferases involved lead to congenital disorders of glycosylation. The genetic analysis of this pathway in a model organism, the budding yeast Saccharomyces cerevisiae, has helped to elucidate the molecular basis of these disorders (reviewed in [PMID 11306275]). Humanization of the N-glycosylation pathway in yeast may allow production of therapeutically useful glycoproteins. Humanization is necessary because N-glycosylation in yeast is of a higher-mannose type, which would create a shorter glycoprotein half-life in humans [PMID 15685223].

In Saccharomyces cerevisiae, the polyisoprenol dolichol contains 14 to 18 isoprene units, with 15 or 16 as the predominant components ( [PMID 4580884], and reviewed in [PMID 9878760]). It is synthesized from farnesyl diphosphate produced by the mevalonate pathway (see trans, trans-farnesyl diphosphate biosynthesis and dolichol and dolichyl phosphate biosynthesis). Dolichol can be phosphorylated de novo to dolichyl phosphate by the CTP-mediated dolichol kinase, the product of gene SEC59 [PMID 2657387, 1323123]. Dolichyl phosphate can also be regenerated by other reactions (reviewed in [PMID 9878760]).

Dolichyl phosphate is the essential carrier lipid for glycosyl residues. Each of the glycosyl residues is added by a specific glycosyltransferase [PMID 10336995], (in [PMID 15665075, 15044395]), reviewed in [PMID 9878760, 15189166]. The substrate specificity of these enzymes results in a highly ordered assembly of glycosyl residues [PMID 10336995]. In Saccharomyces cerevisiae, Alg (Asparagine-linked glycosylation) mutants of the glycosyltransferases have been isolated and the accumulated dolichyl-diphospho-glycan intermediates analyzed. On the cytosolic side of the endoplasmic reticulum, glycosyltransferase ALG7 adds phospho-N-acetylglucosamine to dolichol-P; ALG13 and ALG14 form a complex that adds N-acetylglucosamine [PMID 16100113, 16100110, 15615718]; ALG1 adds the first mannose residue; ALG2 adds the second and third mannose residues [PMID 16878994]; and ALG11 adds the fourth and fifth mannose residues [PMID 16878994], creating the (mannosyl)5-(N-acetylglucosaminyl)2-diphosphodolichol intermediate [PMID 11278778], (reviewed in [PMID 9878760]). There is evidence that ALG1, ALG2 and ALG11 are physically associated in oligomeric complexes, suggesting a possible regulatory mechanism [PMID 15044395].

After the fifth mannose residue is added, the dolichol-diphospho-glycan is translocated (flipped) into the lumen of the endoplasmic reticulum by a "flippase". It has been initially thought that the flippase is encoded by the RFT1 gene, but that has proven incorrect, and the identity of the flippase is still unknown. Mannosyltransferases in the lumen of the endoplasmic reticulum, ALG3, ALG9, and ALG12 use dolichyl β-D-mannosyl phosphate, synthesized by the product of gene DPM1, as a sugar donor to add other mannose residues. Also in the lumen of the endoplasmic reticulum, dolichyl β-D-glycosyl phosphate, synthesized by ALG5, is the sugar donor to add the three glucose residues via ALG6, ALG8, and ALG10 ( [PMID 15987956] and reviewed in [PMID 9878760]).

Note that the seven sugars added outside the ER are nucleoside-activated, while the seven sugars added inside the lumen are derived from individually charged and flipped phosphodolichol carriers.

This core lipid-linked oligosaccharide, (glucosyl)3(mannosyl)9-(N-acetylglucosaminyl)2-diphosphodolichol ( dolichyl diphosphooligosaccharide), is then transferred by the oligosaccharyl transferase complex (OST) to asparagine residues within the recognition sequence asparagine-x-threonine/serine (N-X-T/S) on nascent polypeptides [PMID 9405463, 11580295]. During the transfer a dolichyl diphosphate is released in the lumen of the endoplasmic reticulum, where it is cleaved by a dolichyl diphosphate phosphatase to a dolichyl phosphate. Mechanisms for recycling of this dolichyl phosphate have been proposed [PMID 18077451].

In higher eukaryotes, further processing of the glycosylated, nascent polypeptide by enzymatic glucose addition and removal serves as a quality control mechanism for improperly folded proteins in the endoplasmic reticulum, although this mechanism appears to be modified in Saccharomyces cerevisiae [PMID 9451025]. Final glycosylation of properly folded proteins occurrs in the golgi (reviewed in [PMID 8472892]). In Saccharomyces cerevisiae, expression of the alg genes may also have a role in regulation of the cell cycle (reviewed in [PMID 9878828]).

Reaction steps:
1. UDP-N-acetyl-α-D-glucosamine + a dolichyl phosphate => N-acetyl-α-D-glucosaminyl-diphosphodolichol + UMP (EC 2.7.8.15; 2.7.8.15-RXN)
   enzyme: UDP-N-acetylglucosamine—dolichyl-phosphate N-acetylglucosaminephosphotransferase [Saccharomyces cerevisiae], encoded by ALG7 (YBR243C); activated by Mg2+; inhibited by UMP, a tunicamycin, UDP; located in endoplasmic reticulum
2. N-acetyl-α-D-glucosaminyl-diphosphodolichol + UDP-N-acetyl-α-D-glucosamine => N-acetyl-β-D-glucosaminyl-(1→4)-N-acetyl-α-D-glucosaminyl-diphosphodolichol + H+ + UDP (EC 2.4.1.141; 2.4.1.141-RXN)
   enzyme: N-acetylglucosaminyldiphosphodolichol N-acetylglucosaminyltransferase [Saccharomyces cerevisiae], encoded by ALG13 (YGL047W) + ALG14 (YBR070C); activated by Mg2+, Ca2+; inhibited by UDP (competitive)
3. GDP-α-D-mannose + N-acetyl-β-D-glucosaminyl-(1→4)-N-acetyl-α-D-glucosaminyl-diphosphodolichol => β-D-Man-(1→4)-β-D-GlcNAc-(1→4)-α-D-GlcNAc-diphosphodolichol + GDP + H+ (EC 2.4.1.142; 2.4.1.142-RXN)
   enzyme: chitobiosyldiphosphodolichol β-mannosyltransferase [Saccharomyces cerevisiae], encoded by ALG1 (YBR110W); activated by Mg2+; inhibited by GMP, GDP; located in endoplasmic reticulum
4. GDP-α-D-mannose + β-D-Man-(1→4)-β-D-GlcNAc-(1→4)-α-D-GlcNAc-diphosphodolichol => α-D-Man-(1→3)-β-D-Man-(1→4)-β-D-GlcNAc-(1→4)-α-D-GlcNAc-diphosphodolichol + GDP + H+ (EC 2.4.1.132; RXN-5462)
   enzyme: GDP-Man:Man1GlcNAc2-PP-dolichol α-1,3-mannosyltransferase [Saccharomyces cerevisiae], encoded by ALG2 (YGL065C); located in endoplasmic reticulum
5. α-D-Man-(1→3)-β-D-Man-(1→4)-β-D-GlcNAc-(1→4)-α-D-GlcNAc-diphosphodolichol + GDP-α-D-mannose => α-D-Man-(1→3)-[α-D-Man-(1→6)]-α-D-Man-(1→4)-β-D-GlcNAc-(1→4)-α-D-GlcNAc-diphosphodolichol + H+ + GDP (EC 2.4.1.257; RXN-5463)
   enzyme: GDP-Man:Man2GlcNAc2-PP-dolichol α-1,6-mannosyltransferase [Saccharomyces cerevisiae], encoded by ALG2 (YGL065C); located in endoplasmic reticulum
6. 2 GDP-α-D-mannose + α-D-Man-(1→3)-[α-D-Man-(1→6)]-α-D-Man-(1→4)-β-D-GlcNAc-(1→4)-α-D-GlcNAc-diphosphodolichol => α-D-Man-(1→2)-α-D-Man-(1→2)-α-D-Man-(1→3)-[α-D-Man-(1→6)]-β-D-Man-(1→4)-β-D-GlcNAc-(1→4)-α-D-GlcNAc-diphosphodolichol + 2 GDP + 2 H+ (EC 2.4.1.131; RXN-5464)
   enzyme: DP-Man:Man3GlcNAc2-PP-dolichol α-1,2-mannosyltransferase [Saccharomyces cerevisiae], encoded by ALG11 (YNL048W); located in endoplasmic reticulum
7. α-D-Man-(1→2)-α-D-Man-(1→2)-α-D-Man-(1→3)-[α-D-Man-(1→6)]-β-D-Man-(1→4)-β-D-GlcNAc-(1→4)-α-D-GlcNAc-diphosphodolichol => α-D-Man-(1→2)-α-D-Man-(1→2)-α-D-Man-(1→3)-[α-D-Man-(1→6)]-β-D-Man-(1→4)-β-D-GlcNAc-(1→4)-α-D-GlcNAc-diphosphodolichol [out] (RXN-16592)
   no enzyme is linked to this step in the database
8. GDP-α-D-mannose + a dolichyl phosphate => a dolichyl β-D-mannosyl phosphate + GDP (EC 2.4.1.83; 2.4.1.83-RXN)
   enzyme: dolichyl-phosphate mannose synthase [Saccharomyces cerevisiae], encoded by DPM1 (YPR183W); activated by Mg2+; inhibited by amphomycin, N-ethylmaleimide; located in endoplasmic reticulum
   enzyme: dolichol phosphate mannose synthase [Arabidopsis thaliana], encoded by DPMS3 (At1g48140) + DPMS2 (At1g74340) + DPMS1 (At1g20575)
   enzyme: dolichyl-phosphate β-D-mannosyltransferase [Homo sapiens], encoded by DPM2 (My026) + DPM3 (Q9P2X0) + DPM1 (O60762); located in endoplasmic reticulum membrane, endoplasmic reticulum
9. a dolichyl β-D-mannosyl phosphate => a dolichyl β-D-mannosyl phosphate [out] (RXN-16594)
   no enzyme is linked to this step in the database
10. a dolichyl β-D-mannosyl phosphate + α-D-Man-(1→2)-α-D-Man-(1→2)-α-D-Man-(1→3)-[α-D-Man-(1→6)]-β-D-Man-(1→4)-β-D-GlcNAc-(1→4)-α-D-GlcNAc-diphosphodolichol => α-D-Man-(1→2)-α-D-Man-(1→2)-α-D-Man-(1→3)-[α-D-Man-(1→3)-α-D-Man-(1→6)]-β-D-Man-(1→4)-β-D-GlcNAc-(1→4)-α-D-GlcNAc-diphosphodolichol + a dolichyl phosphate + H+ (EC 2.4.1.258; RXN-5466)
   enzyme: dolichyl-P-Man:Man5GlcNAc2-PP-dolichol α-1,3-mannosyltransferase [Saccharomyces cerevisiae], encoded by ALG3 (YBL082C); located in endoplasmic reticulum
   follows step 7
11. a dolichyl β-D-mannosyl phosphate + α-D-Man-(1→2)-α-D-Man-(1→2)-α-D-Man-(1→3)-[α-D-Man-(1→3)-α-D-Man-(1→6)]-β-D-Man-(1→4)-β-D-GlcNAc-(1→4)-α-D-GlcNAc-diphosphodolichol => α-D-Man-(1→2)-α-D-Man-(1→2)-α-D-Man-(1→3)-[α-D-Man-(1→2)-α-D-Man-(1→3)-α-D-Man-(1→6)]-β-D-Man-(1→4)-β-D-GlcNAc-(1→4)-α-D-GlcNAc-diphosphodolichol + a dolichyl phosphate + H+ (EC 2.4.1.259; RXN-5467)
   enzyme: (mannosyl)6-(N-acetylglucosaminyl)2-diphosphodolichol:dolichyl β-D-mannosyl phosphate mannosyl transferase [Saccharomyces cerevisiae], encoded by ALG9 (YNL219C); located in endoplasmic reticulum
12. a dolichyl β-D-mannosyl phosphate + α-D-Man-(1→2)-α-D-Man-(1→2)-α-D-Man-(1→3)-[α-D-Man-(1→2)-α-D-Man-(1→3)-α-D-Man-(1→6)]-β-D-Man-(1→4)-β-D-GlcNAc-(1→4)-α-D-GlcNAc-diphosphodolichol => α-D-Man-a-(1→2)-α-D-Man-(1→2)-α-D-Man-(1→3)-[α-D-Man-(1→2)-α-D-Man-(1→3)-[α-D-Man-(1→6)]-α-D-Man-(1→6)]-β-D-Man-(1→4)-β-D-GlcNAc-(1→4)-α-D-GlcNAc-diphosphodolichol + a dolichyl phosphate + H+ (EC 2.4.1.260; RXN-5468)
   enzyme: dolichyl-P-Man:Man7GlcNAc2-PP-dolichol α-1,6-mannosyltransferase [Saccharomyces cerevisiae], encoded by ALG12 (YNR030W); located in endoplasmic reticulum
13. a dolichyl β-D-mannosyl phosphate + α-D-Man-a-(1→2)-α-D-Man-(1→2)-α-D-Man-(1→3)-[α-D-Man-(1→2)-α-D-Man-(1→3)-[α-D-Man-(1→6)]-α-D-Man-(1→6)]-β-D-Man-(1→4)-β-D-GlcNAc-(1→4)-α-D-GlcNAc-diphosphodolichol => α-D-Man-(1→2)-α-D-Man-(1→2)-α-D-Man-(1→3)-[α-D-Man-(1→2)-α-D-Man-(1→3)-[α-D-Man-(1→2)-α-D-Man-(1→6)]-α-D-Man-(1→6)]-β-D-Man-(1→4)-β-D-GlcNAc-(1→4)-α-D-GlcNAc-diphosphodolichol + a dolichyl phosphate + H+ (EC 2.4.1.261; RXN-5469)
   enzyme: (mannosyl)8-(N-acetylglucosaminyl)2-diphosphodolichol:dolichyl β-D-mannosyl phosphate mannosyl transferase [Saccharomyces cerevisiae], encoded by ALG9 (YNL219C); located in endoplasmic reticulum
14. UDP-α-D-glucose + a dolichyl phosphate => a dolichyl β-D-glucosyl phosphate + UDP (EC 2.4.1.117; 2.4.1.117-RXN)
   enzyme: UDP-glucose:dolichyl-phosphate glucosyltransferase [Saccharomyces cerevisiae], encoded by ALG5 (YPL227C); located in endoplasmic reticulum
15. a dolichyl β-D-glucosyl phosphate => a dolichyl β-D-glucosyl phosphate [out] (RXN-16593)
   no enzyme is linked to this step in the database
16. a dolichyl β-D-glucosyl phosphate + α-D-Man-(1→2)-α-D-Man-(1→2)-α-D-Man-(1→3)-[α-D-Man-(1→2)-α-D-Man-(1→3)-[α-D-Man-(1→2)-α-D-Man-(1→6)]-α-D-Man-(1→6)]-β-D-Man-(1→4)-β-D-GlcNAc-(1→4)-α-D-GlcNAc-diphosphodolichol => α-D-Glc-(1→3)-α-D-Man-(1→2)-α-D-Man-(1→2)-α-D-Man-(1→3)-[α-D-Man-(1→2)-α-D-Man-(1→3)-[α-D-Man-(1→2)-α-D-Man-(1→6)]-α-D-Man-(1→6)]-β-D-Man-(1→4)-β-D-GlcNAc-(1→4)-α-D-GlcNAc-diphosphodolichol + a dolichyl phosphate + H+ (EC 2.4.1.267; RXN-5470)
   enzyme: (mannosyl)9-(N-acetylglucosaminyl)2-diphosphodolichol glucosyltransferase [Saccharomyces cerevisiae], encoded by ALG6 (YOR002W); located in endoplasmic reticulum
   follows step 13
17. a dolichyl β-D-glucosyl phosphate + α-D-Glc-(1→3)-α-D-Man-(1→2)-α-D-Man-(1→2)-α-D-Man-(1→3)-[α-D-Man-(1→2)-α-D-Man-(1→3)-[α-D-Man-(1→2)-α-D-Man-(1→6)]-α-D-Man-(1→6)]-β-D-Man-(1→4)-β-D-GlcNAc-(1→4)-α-D-GlcNAc-diphosphodolichol => α-D-Glc-(1→3)-α-D-Glc-(1→3)-α-D-Man-(1→2)-α-D-Man-(1→2)-α-D-Man-(1→3)-[α-D-Man-(1→2)-α-D-Man-(1→3)-[α-D-Man-(1→2)-α-D-Man-(1→6)]-α-D-Man-(1→6)]-β-D-Man-(1→4)-β-D-GlcNAc-(1→4)-α-D-GlcNAc-diphosphodolichol + a dolichyl phosphate + H+ (EC 2.4.1.265; RXN-5471)
   enzyme: (glucosyl)-(mannosyl)9-(N-acetylglucosaminyl)2-diphosphodolichol glucosyltransferase [Saccharomyces cerevisiae], encoded by ALG8 (YOR067C); located in endoplasmic reticulum
18. a dolichyl β-D-glucosyl phosphate + α-D-Glc-(1→3)-α-D-Glc-(1→3)-α-D-Man-(1→2)-α-D-Man-(1→2)-α-D-Man-(1→3)-[α-D-Man-(1→2)-α-D-Man-(1→3)-[α-D-Man-(1→2)-α-D-Man-(1→6)]-α-D-Man-(1→6)]-β-D-Man-(1→4)-β-D-GlcNAc-(1→4)-α-D-GlcNAc-diphosphodolichol => α-D-Glc-(1→2)-α-D-Glc-(1→3)-α-D-Glc-(1→3)-α-D-Man-(1→2)-α-D-Man-(1→2)-α-D-Man-(1→3)-[α-D-Man-(1→2)-α-D-Man-(1→3)-[α-D-Man-(1→2)-α-D-Man-(1→6)]-α-D-Man-(1→6)]-β-D-Man-(1→4)-β-D-GlcNAc-(1→4)-α-D-GlcNAc-diphosphodolichol + a dolichyl phosphate + H+ (EC 2.4.1.256; RXN-5472)
   enzyme: dolichyl-P-Glc:Glc2Man9GlcNAc2-PP-dolichol α-1,2-glucosyltransferase [Saccharomyces cerevisiae], encoded by ALG10 (YGR227W); located in endoplasmic reticulum
19. α-D-Glc-(1→2)-α-D-Glc-(1→3)-α-D-Glc-(1→3)-α-D-Man-(1→2)-α-D-Man-(1→2)-α-D-Man-(1→3)-[α-D-Man-(1→2)-α-D-Man-(1→3)-[α-D-Man-(1→2)-α-D-Man-(1→6)]-α-D-Man-(1→6)]-β-D-Man-(1→4)-β-D-GlcNAc-(1→4)-α-D-GlcNAc-diphosphodolichol + a [protein]-L-asparagine => a dolichyl diphosphate [out] + Glc3Man9GlcNAc2-[protein] + H+ (EC 2.4.99.18; 2.4.1.119-RXN)
   enzyme: dolichyl-diphospho-oligosaccharide-protein glycosyltransferase [Saccharomyces cerevisiae], encoded by STT3 (YGL022W) + WBP1 (YEL002C) + SWP1 (YMR149W) + OST6 (YML019W) + OST5 (YGL226C-A) + OST4 (YDL232W) + OST3 (YOR085W) + OST2 (YOR103C) + OST1 (YJL002C); cofactors: Mn2+

Genes (28): ALG7, ALG13, ALG14, ALG1, ALG2, ALG11, DPM1, DPMS3, DPMS2, DPMS1, DPM2, DPM3, ALG3, ALG9, ALG12, ALG5, ALG6, ALG8, ALG10, STT3, WBP1, SWP1, OST6, OST5, OST4, OST3, OST2, OST1
